Lysine Biosynthesis in Thermotoga maritima MSB8
Subsystem of OptFlux repository model iTZ479, a genome-scale metabolic model of Thermotoga maritima MSB8. It holds 7 reactions and 7 genes.

1. dihydrodipicolinate synthase
   L-Aspartate 4-semialdehyde + Pyruvate -> 2,3-Dihydrodipicolinate + H+ + 2 H2O  (cytoplasm)
   Genes: TM_1521

2. dihydrodipicolinate reductase (NADH) reversible, EC 1.3.1.26
   2,3-Dihydrodipicolinate + H+ + NADH <-> NAD+ + 2,3,4,5-Tetrahydrodipicolinate  (cytoplasm)
   Genes: TM_1520

3. L-2,3,4,5-tetrahydrodipicolinate N2-acetyltransferase, EC 2.3.1.-, 2.3.1.89
   Acetyl-CoA + H2O + 2,3,4,5-Tetrahydrodipicolinate -> CoA + N-Acetyl-L-2-amino-6-oxopimelate  (cytoplasm)
   Genes: TM_1519

4. e N-acetyl-L,L-diaminopimelate aminotransferase, EC 2.6.1.-
   L-Glutamate + N-Acetyl-L-2-amino-6-oxopimelate <-> 2-Oxoglutarate + N6-Acetyl-LL-2,6-diaminoheptanedioate  (cytoplasm)
   Genes: TM_1785

5. N-acetyl-L,L-diaminopimelate deacetylase, EC 3.5.1.47
   H2O + N6-Acetyl-LL-2,6-diaminoheptanedioate <-> LL-2,6-Diaminoheptanedioate + Acetate  (cytoplasm)
   Genes: TM_1516

6. diaminopimelate epimerase, EC 5.1.1.7
   LL-2,6-Diaminoheptanedioate <-> meso-2,6-Diaminoheptanedioate  (cytoplasm)
   Genes: TM_1522

7. diaminopimelate decarboxylase, EC 4.1.1.20
   meso-2,6-Diaminoheptanedioate + H+ -> CO2 + L-Lysine  (cytoplasm)
   Genes: TM_1517